A logical model (Severe acute respiratory syndrome coronavirus 2)


Species
- ACE2:SPIKE complex_complex_epithelial cell: symbol csa430; levels 0-1
- Nucleocapsid_complex_SARS-CoV-2 virion: symbol csa352; levels 0-1; fixed; GO:0019013
- Nucleocapsid_complex_SARS-CoV-2 virion: symbol csa357; levels 0-1; GO:0019013
- Nucleocapsid_complex_SARS-CoV-2 virion: symbol csa365; levels 0-1; fixed; GO:0019013
- Nucleocapsid_complex_SARS-CoV-2 virion: symbol csa366; levels 0-1; fixed; GO:0019013
- Nucleocapsid_complex_SARS-CoV-2 virion: symbol csa370; levels 0-1; fixed; GO:0019013
- ACE2:SPIKE complex_complex_epithelial cell: symbol csa368; levels 0-1
- Nucleocapsid_complex_epithelial cell: symbol csa369; levels 0-1; GO:0019013
- Nucleocapsid_complex_SARS-CoV-2 virion: symbol csa371; levels 0-1; fixed; GO:0019013
- Nucleocapsid_complex_SARS-CoV-2 virion: symbol csa374; levels 0-1; fixed; GO:0019013
- Replication transcription complex:N oligomer_complex: symbol csa398; levels 0-1
- Nucleocapsid_complex_SARS-CoV-2 virion: symbol csa387; levels 0-1; GO:0019013
- Nucleocapsid_complex_SARS-CoV-2 virion: symbol csa389; levels 0-1; GO:0019013
- Nucleocapsid_complex_SARS-CoV-2 virion: symbol csa391; levels 0-1; GO:0019013
- Nucleocapsid_complex_endoplasmic reticulum-Golgi intermediate compartment: symbol csa397; levels 0-1; GO:0019013
- Replication transcription complex_complex_double membrane vesicle viral factory: symbol csa410; levels 0-1
- Host translation complex_complex_epithelial cell: symbol csa427; levels 0-1; fixed; GO:0070992
- Host translation complex_complex_rough endoplasmic reticulum: symbol csa428; levels 0-1; fixed; GO:0070992
- Host translation complex_complex_epithelial cell: symbol csa429; levels 0-1; fixed; GO:0070992
- ACE2:SPIKE complex_complex_SARS-CoV-2 virion: symbol csa431; levels 0-1; fixed
- Nucleocapsid_complex_SARS-CoV-2 virion: symbol csa432; levels 0-1; fixed; GO:0019013
- Double-membrane vesicle_complex: symbol csa438; levels 0-1; GO:0039718
- Endoplasmic reticulum_complex: symbol csa439; levels 0-1; fixed; GO:0005783
- Replication transcription complex_complex_double membrane vesicle viral factory: symbol csa440; levels 0-1
- S1:NRP1 complex_complex: symbol csa441; levels 0-1
- ACE2_epithelial cell: symbol sa1462; levels 0-1; fixed
- S1_endosome: symbol sa1516; levels 0-1; InterPro IPR002551
- CTSB: symbol sa1524; levels 0-1; fixed
- CTSL: symbol sa1525; levels 0-1; fixed
- TMPRSS2: symbol sa1537; levels 0-1; fixed
- S1_default_compartment: symbol sa1539; levels 0-1; InterPro IPR002551
- Camostat mesylate_drug: symbol sa1544; levels 0-1; fixed; PubChem 2536
- ACE2_epithelial cell: symbol sa1545; levels 0-1; fixed
- S2_epithelial cell: symbol sa1601; levels 0-1; InterPro IPR002552
- (+)ss gRNA_rna: symbol sa1675; levels 0-1; refseq NC_045512
- N_epithelial cell: symbol sa1685; levels 0-1; UniProt P0DTC9 N
- M_rough endoplasmic reticulum: symbol sa1686; levels 0-1; UniProt P0DTC5
- E_rough endoplasmic reticulum: symbol sa1687; levels 0-1; UniProt P0DTC4 E
- S_rough endoplasmic reticulum: symbol sa1688; levels 0-1; UniProt P0DTC2 S
- pp1a: symbol sa1789; levels 0-1; UniProt P0DTC1
- pp1ab: symbol sa1790; levels 0-1; UniProt P0DTD1 rep
- M_SARS-CoV-2 virion: symbol sa1857; levels 0-1; UniProt P0DTC5
- E_SARS-CoV-2 virion: symbol sa1858; levels 0-1; UniProt P0DTC4 E
- S_SARS-CoV-2 virion: symbol sa1859; levels 0-1; UniProt P0DTC2 S
- Orf3a_rough endoplasmic reticulum: symbol sa1873; levels 0-1; UniProt P0DTC3
- Orf6_rough endoplasmic reticulum: symbol sa1874; levels 0-1; UniProt P0DTC6
- Orf7a_rough endoplasmic reticulum: symbol sa1875; levels 0-1; UniProt P0DTC7
- Orf7b_rough endoplasmic reticulum: symbol sa1876; levels 0-1; UniProt P0DTD8
- Orf14_rough endoplasmic reticulum: symbol sa1877; levels 0-1; UniProt P0DTD3
- Orf9b_rough endoplasmic reticulum: symbol sa1878; levels 0-1; UniProt P0DTD2
- Orf8_rough endoplasmic reticulum: symbol sa1879; levels 0-1; UniProt P0DTC8
- N_epithelial cell: symbol sa1887; levels 0-1; UniProt P0DTC9 N
- M_endoplasmic reticulum-Golgi intermediate compartment: symbol sa1891; levels 0-1; UniProt P0DTC5
- E_endoplasmic reticulum-Golgi intermediate compartment: symbol sa1892; levels 0-1; UniProt P0DTC4 E
- S_endoplasmic reticulum-Golgi intermediate compartment: symbol sa1893; levels 0-1; UniProt P0DTC2 S
- FURIN: symbol sa1921; levels 0-1; fixed
- N (+)ss sgmRNA_rna: symbol sa1962; levels 0-1; GeneID 43740575
- Orf7a_SARS-CoV-2 virion: symbol sa1986; levels 0-1; UniProt P0DTC7
- E_SARS-CoV-2 virion: symbol sa2023; levels 0-1; fixed; UniProt P0DTC4 E
- Orf7a_SARS-CoV-2 virion: symbol sa2025; levels 0-1; fixed; UniProt P0DTC7
- M_SARS-CoV-2 virion: symbol sa2045; levels 0-1; fixed; UniProt P0DTC5
- S2_epithelial cell: symbol sa2063; levels 0-1; InterPro IPR002552
- E_epithelial cell: symbol sa2065; levels 0-1; UniProt P0DTC4 E
- M_epithelial cell: symbol sa2066; levels 0-1; UniProt P0DTC5
- Orf7a_epithelial cell: symbol sa2067; levels 0-1; UniProt P0DTC7
- Orf7a (+)ss sgmRNA_rna: symbol sa2105; levels 0-1
- Orf7b (+)ss sgmRNA_rna: symbol sa2106; levels 0-1
- Orf8 (+)ss sgmRNA_rna: symbol sa2107; levels 0-1
- Orf9b (+)ss sgmRNA_rna: symbol sa2109; levels 0-1
- Orf14 (+)ss sgmRNA_rna: symbol sa2110; levels 0-1
- E (+)ss sgmRNA_rna: symbol sa2111; levels 0-1
- S (+)ss sgmRNA_rna: symbol sa2112; levels 0-1
- M (+)ss sgmRNA_rna: symbol sa2113; levels 0-1
- Orf7a_endosome: symbol sa2114; levels 0-1; UniProt P0DTC7
- M_endosome: symbol sa2116; levels 0-1; UniProt P0DTC5
- E_endosome: symbol sa2115; levels 0-1; UniProt P0DTC4 E
- S2_SARS-CoV-2 virion: symbol sa2052; levels 0-1; InterPro IPR002552
- S2_SARS-CoV-2 virion: symbol sa2188; levels 0-1; InterPro IPR002552
- Nsp12: symbol sa2197; levels 0-1
- Nsp13: symbol sa2198; levels 0-1
- Nsp16: symbol sa2199; levels 0-1
- Nsp10: symbol sa2200; levels 0-1
- Nsp9: symbol sa2201; levels 0-1
- Nsp8: symbol sa2202; levels 0-1
- Nsp7: symbol sa2203; levels 0-1
- Nsp6: symbol sa2204; levels 0-1
- Nsp15: symbol sa2205; levels 0-1
- Nsp14: symbol sa2206; levels 0-1
- pp1a Nsp3-11_endoplasmic reticulum: symbol sa2220; levels 0-1; UniProt P0DTC1
- pp1ab Nsp3-16_endoplasmic reticulum: symbol sa2221; levels 0-1; UniProt P0DTD1 rep
- pp1a Nsp6-11: symbol sa2224; levels 0-1; UniProt P0DTC1
- Nsp3: symbol sa2222; levels 0-1
- Nsp4: symbol sa2228; levels 0-1
- pp1ab nsp6-16: symbol sa2229; levels 0-1; UniProt P0DTD1 rep
- Host translation_phenotype: symbol sa2237; levels 0-1; GO:0006412
- ACE2_epithelial cell: symbol sa2238; levels 0-1
- ACE2_default_compartment: symbol sa2239; levels 0-1
- pp1a Nsp3-11_endoplasmic reticulum: symbol sa2240; levels 0-1; UniProt P0DTD1 rep
- Nsp5: symbol sa2241; levels 0-1
- Nsp3-4: symbol sa2242; levels 0-1
- Nsp3-4_glycosylated: symbol sa2243; levels 0-1
- pp1ab Nsp3-16_endoplasmic reticulum: symbol sa2244; levels 0-1; UniProt P0DTD1 rep
- Orf7a_endoplasmic reticulum-Golgi intermediate compartment: symbol sa2245; levels 0-1; UniProt P0DTC7
- Orf6_endoplasmic reticulum-Golgi intermediate compartment: symbol sa2246; levels 0-1; UniProt P0DTC6
- Orf3a_endoplasmic reticulum-Golgi intermediate compartment: symbol sa2247; levels 0-1; UniProt P0DTC3
- Orf8_endoplasmic reticulum-Golgi intermediate compartment: symbol sa2248; levels 0-1; UniProt P0DTC8
- Orf9b_endoplasmic reticulum-Golgi intermediate compartment: symbol sa2249; levels 0-1; UniProt P0DTD2
- Orf14_endoplasmic reticulum-Golgi intermediate compartment: symbol sa2250; levels 0-1; UniProt P0DTD3
- Orf7b_endoplasmic reticulum-Golgi intermediate compartment: symbol sa2251; levels 0-1; UniProt P0DTD8
- Orf6  (+)ss sgmRNA_rna: symbol sa2108; levels 0-1
- Orf3a (+)ss sgmRNA_rna: symbol sa2104; levels 0-1
- cellular response to exogenous dsRNA_phenotype: symbol sa2291; levels 0-1; GO:0071360
- M (-)ss sgmRNA_rna_double membrane vesicle viral factory: symbol sa2292; levels 0-1
- E (-)ss sgmRNA_rna_double membrane vesicle viral factory: symbol sa2294; levels 0-1
- S (-)ss sgmRNA_rna_double membrane vesicle viral factory: symbol sa2295; levels 0-1
- Orf7a (-)ss sgmRNA_rna_double membrane vesicle viral factory: symbol sa2296; levels 0-1
- Orf6 (-)ss sgmRNA_rna_double membrane vesicle viral factory: symbol sa2297; levels 0-1
- Orf3a (-)ss sgmRNA_rna_double membrane vesicle viral factory: symbol sa2298; levels 0-1
- Orf8 (-)ss sgmRNA_rna_double membrane vesicle viral factory: symbol sa2299; levels 0-1
- Orf9b (-)ss sgmRNA_rna_double membrane vesicle viral factory: symbol sa2300; levels 0-1
- Orf14 (-)ss sgmRNA_rna_double membrane vesicle viral factory: symbol sa2301; levels 0-1
- Orf7b (-)ss sgmRNA_rna_double membrane vesicle viral factory: symbol sa2302; levels 0-1
- (-)ss gRNA_rna_double membrane vesicle viral factory: symbol sa2314; levels 0-1; refseq NC_045512
- Orf7b (-)ss sgmRNA_rna_epithelial cell: symbol sa2318; levels 0-1
- Orf14 (-)ss sgmRNA_rna_epithelial cell: symbol sa2319; levels 0-1
- Orf9b (-)ss sgmRNA_rna_epithelial cell: symbol sa2320; levels 0-1
- Orf8 (-)ss sgmRNA_rna_epithelial cell: symbol sa2321; levels 0-1
- Orf3a (-)ss sgmRNA_rna_epithelial cell: symbol sa2322; levels 0-1
- Orf6 (-)ss sgmRNA_rna_epithelial cell: symbol sa2323; levels 0-1
- Orf7a (-)ss sgmRNA_rna_epithelial cell: symbol sa2324; levels 0-1
- S (-)ss sgmRNA_rna_epithelial cell: symbol sa2325; levels 0-1
- E (-)ss sgmRNA_rna_epithelial cell: symbol sa2326; levels 0-1; GeneID 43740570
- M (-)ss sgmRNA_rna_epithelial cell: symbol sa2327; levels 0-1; GeneID 43740571
- ds gRNA_rna: symbol sa2342; levels 0-1; refseq NC_045512
- M ds sgmRNA_rna: symbol sa2343; levels 0-1
- E ds sgmRNA_rna: symbol sa2344; levels 0-1
- S ds sgmRNA_rna: symbol sa2345; levels 0-1
- Orf7a ds sgmRNA_rna: symbol sa2346; levels 0-1
- Orf6 ds sgmRNA_rna: symbol sa2347; levels 0-1
- Orf3a ds sgmRNA_rna: symbol sa2348; levels 0-1
- Orf8 ds sgmRNA_rna: symbol sa2349; levels 0-1
- Orf9b ds sgmRNA_rna: symbol sa2350; levels 0-1
- Orf14 ds sgmRNA_rna: symbol sa2351; levels 0-1
- Orf7b ds sgmRNA_rna: symbol sa2352; levels 0-1
- N ds sgmRNA_rna: symbol sa2354; levels 0-1
- N (-)ss sgmRNA_rna: symbol sa2355; levels 0-1
- Nsp1: symbol sa2216; levels 0-1
- Nsp2: symbol sa2217; levels 0-1
- Nsp11: symbol sa2364; levels 0-1
- N  (-)ss sgmRNA_rna: symbol sa2353; levels 0-1; GeneID 43740575
- (-)ss gRNA_rna_epithelial cell: symbol sa2328; levels 0-1; refseq NC_045512
- Heparan sulfate_simple_molecule: symbol sa2369; levels 0-1; fixed; CHEBI:28815
- NRP1: symbol sa2371; levels 0-1; fixed
- cholesterol_simple_molecule: symbol sa2372; levels 0-1; fixed; CHEBI:16113

Logical rules
- ACE2:SPIKE complex_complex_epithelial cell (csa430): level 1 if sa1462 = 1 and sa1859 = 1 and sa1859 = 1 and sa2369 = 1; otherwise 0
   inputs: ACE2_epithelial cell (sa1462) (activates), S_SARS-CoV-2 virion (activates), Heparan sulfate_simple_molecule (activates)
   PMID 32142651, PMID 32094589, PMID 32970989
- Nucleocapsid_complex_SARS-CoV-2 virion (csa357): level 1 if csa430 = 1; otherwise 0
   inputs: ACE2:SPIKE complex_complex_epithelial cell (csa430) (activates)
   PMID 32142651, PMID 32094589
- ACE2:SPIKE complex_complex_epithelial cell (csa368): level 1 if sa1545 = 1 and sa1859 = 1 and sa1859 = 1 and sa2369 = 1; otherwise 0
   inputs: ACE2_epithelial cell (sa1545) (activates), S_SARS-CoV-2 virion (activates), Heparan sulfate_simple_molecule (activates)
   PMID 32142651, PMID 32094589, PMID 32155444, PMID 32970989
- Nucleocapsid_complex_epithelial cell: level 1 if (sa1601 = 1 or sa2372 = 1 or csa441 = 1) and csa374 = 1 and sa2023 = 1 and sa2025 = 1 and sa1857 = 1 or csa365 = 1 and sa1858 = 1 and sa1986 = 1 and sa1857 = 1 and sa2052 = 1; otherwise 0
   inputs: Nucleocapsid_complex_SARS-CoV-2 virion (csa374) (activates), E_SARS-CoV-2 virion (sa2023) (activates), Orf7a_SARS-CoV-2 virion (sa2025) (activates), M_SARS-CoV-2 virion (sa1857) (activates), S2_epithelial cell (sa1601) (activates), cholesterol_simple_molecule (activates), S1:NRP1 complex_complex (activates), Nucleocapsid_complex_SARS-CoV-2 virion (csa365) (activates), E_SARS-CoV-2 virion (sa1858) (activates), Orf7a_SARS-CoV-2 virion (sa1986) (activates), S2_SARS-CoV-2 virion (sa2052) (activates)
   PMID 32142651, PMID 32094589, PMID 32047258, PMID 32944968, PMID 32142651, PMID 32047258
- Replication transcription complex:N oligomer_complex: level 1 if sa1887 = 1 or csa410 = 1; otherwise 0
   inputs: N_epithelial cell (sa1887) (activates), Replication transcription complex_complex_double membrane vesicle viral factory (csa410) (activates)
   PMID 28720894
- Nucleocapsid_complex_SARS-CoV-2 virion (csa387): level 1 if csa389 = 1; otherwise 0
   inputs: Nucleocapsid_complex_SARS-CoV-2 virion (csa389) (activates)
   PMID 31226023
- Nucleocapsid_complex_SARS-CoV-2 virion (csa389): level 1 if csa391 = 1; otherwise 0
   inputs: Nucleocapsid_complex_SARS-CoV-2 virion (csa391) (activates)
   PMID 31226023
- Nucleocapsid_complex_SARS-CoV-2 virion (csa391): level 1 if csa397 = 1; otherwise 0
   inputs: Nucleocapsid_complex_endoplasmic reticulum-Golgi intermediate compartment (activates)
   PMID 31226023
- Nucleocapsid_complex_endoplasmic reticulum-Golgi intermediate compartment: level 1 if csa398 = 1 and sa1675 = 1; otherwise 0
   inputs: Replication transcription complex:N oligomer_complex (activates), (+)ss gRNA_rna (activates)
   PMID 28720894
- Replication transcription complex_complex_double membrane vesicle viral factory (csa410): level 1 if sa2200 = 1 and sa2199 = 1 and sa2205 = 1 and sa2206 = 1 and sa2198 = 1 and sa2197 = 1 and sa2201 = 1 and sa2202 = 1 and sa2203 = 1 and sa2204 = 1 and sa2222 = 1 and sa2228 = 1 and sa2217 = 1 and sa2204 = 1 and sa2203 = 1 and sa2202 = 1 and sa2201 = 1 and sa2200 = 1 and sa2217 = 1 or csa440 = 1; otherwise 0
   inputs: Nsp10 (activates), Nsp16 (activates), Nsp15 (activates), Nsp14 (activates), Nsp13 (activates), Nsp12 (activates), Nsp9 (activates), Nsp8 (activates), Nsp7 (activates), Nsp6 (activates), Nsp3 (activates), Nsp4 (activates), Nsp2 (activates), Replication transcription complex_complex_double membrane vesicle viral factory (csa440) (activates)
   PMID 11907209, PMID 30632963
- Double-membrane vesicle_complex: level 1 if (sa2228 = 1 or sa2222 = 1 or sa2204 = 1 or sa2204 = 1) and csa439 = 1; otherwise 0
   inputs: Endoplasmic reticulum_complex (activates), Nsp4 (activates), Nsp3 (activates), Nsp6 (activates)
   PMID 23943763
- Replication transcription complex_complex_double membrane vesicle viral factory (csa440): level 1 if csa398 = 1 and sa1675 = 1; otherwise 0
   inputs: Replication transcription complex:N oligomer_complex (activates), (+)ss gRNA_rna (activates)
   PMID 28720894
- S1:NRP1 complex_complex: level 1 if sa1539 = 1 and sa2371 = 1; otherwise 0
   inputs: S1_default_compartment (activates), NRP1 (activates)
   PMID 33082293, PMID 33082294
- S1_endosome: level 1 if (sa1524 = 1 or sa1525 = 1) and csa431 = 1; otherwise 0
   inputs: ACE2:SPIKE complex_complex_SARS-CoV-2 virion (activates), CTSB (activates), CTSL (activates)
   PMID 32142651
- S1_default_compartment: level 1 if (sa1921 = 1 or sa1537 = 1) and csa368 = 1 and sa1544 = 0; otherwise 0
   inputs: ACE2:SPIKE complex_complex_epithelial cell (csa368) (activates), FURIN (activates), TMPRSS2 (activates), Camostat mesylate_drug (inhibits)
   PMID 32142651, PMID 32362314
- S2_epithelial cell (sa1601): level 1 if sa2063 = 1; otherwise 0
   inputs: S2_epithelial cell (sa2063) (activates)
   PMID 32047258
- (+)ss gRNA_rna: level 1 if csa369 = 1 or sa2342 = 1; otherwise 0
   inputs: Nucleocapsid_complex_epithelial cell (activates), ds gRNA_rna (activates)
   PMID 31226023
   SARS-CoV-2 (+)gRNA: NC_045512.2 N: P0DTC9
- N_epithelial cell (sa1685): level 1 if sa1962 = 1 and csa429 = 1 or csa369 = 1; otherwise 0
   inputs: N (+)ss sgmRNA_rna (activates), Host translation complex_complex_epithelial cell (csa429) (activates), Nucleocapsid_complex_epithelial cell (activates)
   PMID 31226023
   SARS-CoV-2 (+)gRNA: NC_045512.2 N: P0DTC9
- M_rough endoplasmic reticulum: level 1 if sa2113 = 1 and csa428 = 1; otherwise 0
   inputs: M (+)ss sgmRNA_rna (activates), Host translation complex_complex_rough endoplasmic reticulum (activates)
   PMID 31226023, PMID 27712623
- E_rough endoplasmic reticulum: level 1 if sa2111 = 1 and csa428 = 1; otherwise 0
   inputs: E (+)ss sgmRNA_rna (activates), Host translation complex_complex_rough endoplasmic reticulum (activates)
   PMID 31226023, PMID 27712623
- S_rough endoplasmic reticulum: level 1 if sa2112 = 1 and csa428 = 1; otherwise 0
   inputs: S (+)ss sgmRNA_rna (activates), Host translation complex_complex_rough endoplasmic reticulum (activates)
   PMID 31226023, PMID 27712623
- pp1a: level 1 if sa1675 = 1 and csa427 = 1; otherwise 0
   inputs: (+)ss gRNA_rna (activates), Host translation complex_complex_epithelial cell (csa427) (activates)
   PMID 31226023, PMID 27712623
- pp1ab: level 1 if sa1675 = 1 and csa427 = 1; otherwise 0
   inputs: (+)ss gRNA_rna (activates), Host translation complex_complex_epithelial cell (csa427) (activates)
   PMID 31226023, PMID 27712623
- M_SARS-CoV-2 virion (sa1857): level 1 if sa1891 = 1; otherwise 0
   inputs: M_endoplasmic reticulum-Golgi intermediate compartment (activates)
   PMID 31226023
- E_SARS-CoV-2 virion (sa1858): level 1 if sa1892 = 1; otherwise 0
   inputs: E_endoplasmic reticulum-Golgi intermediate compartment (activates)
   PMID 31226023
- S_SARS-CoV-2 virion: level 1 if sa1893 = 1; otherwise 0
   inputs: S_endoplasmic reticulum-Golgi intermediate compartment (activates)
   PMID 31226023
- Orf3a_rough endoplasmic reticulum: level 1 if sa2104 = 1 and csa428 = 1; otherwise 0
   inputs: Orf3a (+)ss sgmRNA_rna (activates), Host translation complex_complex_rough endoplasmic reticulum (activates)
   PMID 31226023, PMID 27712623
- Orf6_rough endoplasmic reticulum: level 1 if sa2108 = 1 and csa428 = 1; otherwise 0
   inputs: Orf6  (+)ss sgmRNA_rna (activates), Host translation complex_complex_rough endoplasmic reticulum (activates)
   PMID 31226023, PMID 27712623
- Orf7a_rough endoplasmic reticulum: level 1 if sa2105 = 1 and csa428 = 1; otherwise 0
   inputs: Orf7a (+)ss sgmRNA_rna (activates), Host translation complex_complex_rough endoplasmic reticulum (activates)
   PMID 31226023, PMID 27712623
- Orf7b_rough endoplasmic reticulum: level 1 if sa2106 = 1 and csa428 = 1; otherwise 0
   inputs: Orf7b (+)ss sgmRNA_rna (activates), Host translation complex_complex_rough endoplasmic reticulum (activates)
   PMID 31226023, PMID 27712623
- Orf14_rough endoplasmic reticulum: level 1 if sa2110 = 1 and csa428 = 1; otherwise 0
   inputs: Orf14 (+)ss sgmRNA_rna (activates), Host translation complex_complex_rough endoplasmic reticulum (activates)
   PMID 31226023, PMID 27712623
- Orf9b_rough endoplasmic reticulum: level 1 if sa2109 = 1 and csa428 = 1; otherwise 0
   inputs: Orf9b (+)ss sgmRNA_rna (activates), Host translation complex_complex_rough endoplasmic reticulum (activates)
   PMID 31226023, PMID 27712623

This is source.raw (SBML model, repository sybila/biodivine-boolean-models).

Organism: Severe acute respiratory syndrome coronavirus 2 (part 1 of 2)